Organism: Nitrosomonas eutropha (strain DSM 101675 / C91 / Nm57)

Member: Thymidylate synthase, gene thyA (Neut_1021), UniProt Q0AHA4, EC 2.1.1.45
  dUMP + (6R)-5,10-methylene-5,6,7,8-tetrahydrofolate = 7,8-dihydrofolate + dTMP [RHEA:12104]
  Location: Cytoplasm
  Function: Catalyzes the reductive methylation of 2'-deoxyuridine-5'-monophosphate (dUMP) to 2'-deoxythymidine-5'-monophosphate (dTMP) while utilizing 5,10-methylenetetrahydrofolate (mTHF) as the methyl donor and reductant in the reaction, yielding dihydrofolate (DHF) as a by-product. This enzymatic reaction provides an intracellular de novo source of dTMP, an essential precursor for DNA biosynthesis.
  Evidence for the pathway: by sequence model

Pathway: dTTP biosynthesis (pyrimidine metabolism) in Nitrosomonas eutropha (strain DSM 101675 / C91 / Nm57).
